Pathway figure: Progesterone Receptor Activates Msx2 Expression by Downregulating TNAP/Akp2 and Activating the Bmp Pathway in EpH4 Mouse Mammary Epithelial Cells
Paper: Progesterone Receptor Activates Msx2 Expression by Downregulating TNAP/Akp2 and Activating the Bmp Pathway in EpH4 Mouse Mammary Epithelial Cells. Jodie M. Fleming, et al. PLoS One. 2012;7(3):e34058. PMC3310875, Figure 6
Candidate Homo sapiens genes, from OCR of the figure and alias matching: BMP2, BMP4, SMAD5, SMAD1, MSX2

Caption: Progesterone receptor signaling upregulates Msx2 transcription via inhibition of the phosphatase Akp2 and upregulation of Alk2 activity, leading to phosphorylation and nuclear translocation of the Smad transcription factor proteins.
